Relations of Homo sapiens ZC3H8 in Comparative Toxicogenomics Database, through Pathway Commons
Pathway Commons computed the links between genes from records about chemicals. Many just mean that two genes share a chemical or a treatment in the cited papers.

ZC3H8 is affected by 2-palmitoylglycerol [PMID 37199045]; Aflatoxin B2 alpha [PMID 30157460]; CGP 52608 [PMID 28238834]; FR900359 [PMID 37730182]; Resveratrol [PMID 23557933]; T-2 toxin [PMID 31863870]; all-trans-retinoic acid [PMID 33167477]; aristolochic acid A [PMID 33212167]; atrazine [PMID 22378314]; benzo[a]pyrene diol epoxide I [PMID 26238291]; bisphenol A [PMID 28505145, 31601247]; cisplatin [PMID 27594783]; cyclosporin A [PMID 20106945, 25562108]; ethyl methanesulfonate [PMID 23649840]; fulvestrant [PMID 31601247]; methyl methanesulfonate [PMID 23649840]; nickel atom [PMID 25583101]; perfluorononanoic acid [PMID 32588087]; ribonucleotide; sodium dodecyl sulfate [PMID 31734321]; trichostatin A [PMID 24935251]; valproic acid [PMID 19101580].
ZC3H8 is in a complex with RORA.